Receptor: Glra3
Organism: Mus musculus
Protein name: Glycine receptor subunit alpha-3

Ligands in cell-cell communication lists:
- Gly (made or released through Shmt1+Shmt2+Slc32a1): listed by NeuronChatDB; Neurotransmitter
- Glycine: listed by MEBOCOST; metabolite receptor
- Taurine: listed by MEBOCOST; metabolite receptor
- Zinc: listed by MEBOCOST; metabolite receptor